KCNQ2 (potassium voltage-gated channel, KQT-like subfamily, member 2)
Signalling relations curated in SPIKE. Organism: Homo sapiens.

- Interacts with: KCNQ3 [PMID 18827480]; CALM3 (IP) [PMID 16189514]; ARIH2 (IP) [PMID 16169070]; CALM1 (IP) [PMID 16189514]; CALM2 (IP) [PMID 16189514]